Relations of Homo sapiens methanol in Recon X, through Pathway Commons
These relations were computed from reaction records, so a cited paper may support only one of the underlying steps.

methanol is produced from antipyrine [PMID 8110777, 15579107]; ecgoninium methyl ester(1+) [PMID 8063807]; formaldehyde [PMID 9806434, 11128434, 11762128, 12592711].
methanol is used to produce formaldehyde [PMID 9806434, 10464338, 10777476, 11128434, 11762128, 12592711 and 1 more].
methanol reacts with hydrogen peroxide [PMID 10464338, 10777476, 14972011].